Curated chemical-gene interactions, Comparative Toxicogenomics Database
Organism: Danio rerio

Effects on cell and tissue processes:
- [bisphenol A affects lipid metabolic process] which affects the abundance of the compound, in Tissues (PMID 36152365)
- [bisphenol AF affects lipid metabolic process] which affects the abundance of the compound, in Tissues (PMID 36152365)
- [bisphenol B affects lipid metabolic process] which affects the abundance of the compound, in Tissues (PMID 36152365)
- [bisphenol F affects lipid metabolic process] which affects the abundance of the compound, in Tissues (PMID 36152365)

Compound: 11-octadecenoic acid (MeSH C050413)
